Dnajb11 (MGI:MGI:1915088)
Organism: Mus musculus
Type: Gene Ontology causal activity model

Annotated activities:
- Dnajb11 acts causally upstream of or within negative regulation of neurogenesis [mutant phenotype, physical interaction, sequence orthology: PMID 20335479]
- Dnajb11 acts causally upstream of or within mRNA modification [direct assay, sequence orthology: GO_REF:0000008, PMID 11584023]
- Dnajb11 has protein binding; input Hspa1b [physical interaction: PMID 11584023]
- Dnajb11 has protein folding chaperone [direct assay: PMID 11584023]
- Dnajb11 has signaling receptor binding; input Prtg [physical interaction: PMID 20335479]
- Dnajb11 has unfolded protein holdase activity [direct assay: PMID 11584023]
Other statements:
- Dnajb11 (located in cytoplasm) [direct assay: PMID 11584023]
- Dnajb11 (located in cytoplasm) [sequence orthology: GO_REF:0000008]
- Dnajb11 (located in extracellular region) [direct assay: PMID 20335479]
- Dnajb11 (located in nucleus) [direct assay: PMID 11584023]
- Dnajb11 (located in nucleus) [sequence orthology: GO_REF:0000008]